# 3,5-Dinitroguaiacol
KEGG compound C17101

## Properties
- Formula: C7H6N2O6
- Exact mass: 214.0226
- Mol weight: 214.1323

## Cross-references
- CAS: 63975-57-5
- PubChem: 96023574
- ChEBI: 80927
- NIKKAJI: J801.864B
